Reactions of EC class 4.3.2 outside named pathways (BKMS-react)

- purine imidazole-ring cyclase (EC 4.3.2.4): DNA 4,6-diamino-5-formamidopyrimidine = DNA adenine + H2O
   note: natural substrates, nucleotide
   ids: KEGG R02960; MetaCyc PURINE-IMIDAZOLE-RING-CYCLASE-RXN; BRENDA BR48357
- imidazole glycerol-phosphate synthase (EC 4.3.2.10): N-(5'-Phospho-D-1'-ribulosylformimino)-5-amino-1-(5''-phospho-D-ribosyl)-4-imidazolecarboxamide + Ammonia <=> 1-(5'-Phosphoribosyl)-5-amino-4-imidazolecarboxamide + D-erythro-1-(Imidazol-4-yl)glycerol 3-phosphate + H2O
   note: natural substrates
   ids: MetaCyc RXN-17900; SABIO-RK 7138; BRENDA BR51142,BR52466
- gamma-glutamylamine cyclotransferase (EC 4.3.2.8); gamma-glutamylcyclotransferase (EC 4.3.2.9): epsilon-(gamma-L-glutamyl)-L-lysine = L-lysine + 5-oxo-L-proline
   note: natural substrates
   ids: MetaCyc RXN-19023; BRENDA BR52223
- peptidylamidoglycolate lyase (EC 4.3.2.5): [peptide]-(2S)-2-hydroxyglycine = [peptide]-amide + glyoxylate
   note: natural substrates
   ids: KEGG R03874; BRENDA BR48358
- (3R)-3-[(carboxylmethyl)amino]fatty acid synthase (EC 4.3.2.11): (3R)-3-[(carboxylmethyl)amino]fatty acid + an [acyl-carrier protein] = a (2E)-unsaturated fatty acyl-[acyl-carrier protein] + glycine + H2O
   note: natural substrates, generic, protein
   ids: BRENDA BR53489,BS461415
- purine imidazole-ring cyclase (EC 4.3.2.4): DNA 2,6-diamino-5-formamido-3,4-dihydro-4-oxopyrimidine <=> DNA containing guanine + H2O
   note: natural substrates, generic, nucleotide
   ids: KEGG R08403
- peptidylamidoglycolate lyase (EC 4.3.2.5): [protein] C-terminal (2S)-2-hydroxyglycine = [protein]-amide + glyoxylate
   note: natural substrates, protein
   ids: MetaCyc PEPTIDYLAMIDOGLYCOLATE-LYASE-RXN
- (3R)-3-[(carboxylmethyl)amino]fatty acid synthase (EC 4.3.2.11): (2E)-unsaturated fatty acyl-[acp] + glycine + H2O = (3R)-3-[(carboxylmethyl)amino]fatty acid + soluble [acyl-carrier protein] + H+
   note: natural substrates, generic, protein
   ids: MetaCyc RXN-22672
- adenylosuccinate lyase (EC 4.3.2.2): phosphoribosylsuccinyl-aminoimidazole carboxamide = phosphoribosylaminoimidazole carboxamide + fumarate
   note: natural substrates
   ids: BRENDA BS429364